# hypothetical protein (PA2786)

Organism: Pseudomonas aeruginosa PAO1
Location: Cytoplasmic
Specific function: protein binding

## Gene Ontology
Function: protein binding